# MOS (MOS proto-oncogene, serine/threonine kinase)

Organism: Oryctolagus cuniculus
Source: PhosphoSitePlus kinase-substrate dataset
Notation: residue and position, then seven residues on each side, with modifiable residues in lower case

Substrates (1):
- MAP2K1 (mitogen-activated protein kinase kinase 1): S218 VSGQLIDsMANsFVG in Pkinase (in vitro, human kinase); S222 LIDsMANsFVGTRSY in Pkinase (in vitro, human kinase)
